HrcA regulon
Clostridium botulinum A str. ATCC 3502, RegPrecise 3

Biological process: Heat shock response
Effector: Heat shock
Regulator family: HrcA
Regulator locus tag: CBO2961
Regulog: HrcA - Clostridia-1
Regulator type: Transcription factor
Regulation mode: repressor
Size: 7 genes in 3 operons
Method: comparative genomics reconstruction; positions are relative to the first gene's start codon

Regulated operons:
- groES-groEL. Site: TTAGCACTCAATATTAATGAGTGCTAA at -84 (score 8.1). Genes: groES (CBO3299): Heat shock protein 60 family co-chaperone GroES; groEL (CBO3298): Heat shock protein 60 family chaperone GroEL.
- hrcA-grpE-dnaK-dnaJ. Site: TTAGCACTCGTTGCTAGTGAGTGCTAA at -48 (score 7.6). Genes: hrcA (CBO2961): Heat-inducible transcription repressor HrcA; grpE (CBO2960): Heat shock protein GrpE; dnaK (CBO2959): Chaperone protein DnaK; dnaJ (CBO2958): Chaperone protein DnaJ.
- htpG. Site: TTAGCACTCACTAGCTTAAAGTGCTAA at -103 (score 7). Genes: htpG (CBO1985): Chaperone protein HtpG.
